# AT1G24030 regulon

Organism: Arabidopsis thaliana
Source: AGRIS AtRegNet

Targets (1):
- REV (AT5G60690), Homeobox-leucine zipper family protein / lipid-binding START domain-containing protein: direct, Taylor-Teeples et al. 2014, PMID 25533953

Regulator gene: Protein kinase superfamily protein
